Organism: Xanthomonas oryzae pv. oryzae (strain KACC10331 / KXO85)

Member: Thymidylate synthase, gene thyA (XOO3752), UniProt Q5GWB5, EC 2.1.1.45
  dUMP + (6R)-5,10-methylene-5,6,7,8-tetrahydrofolate = 7,8-dihydrofolate + dTMP [RHEA:12104]
  Location: Cytoplasm
  Function: Catalyzes the reductive methylation of 2'-deoxyuridine-5'-monophosphate (dUMP) to 2'-deoxythymidine-5'-monophosphate (dTMP) while utilizing 5,10-methylenetetrahydrofolate (mTHF) as the methyl donor and reductant in the reaction, yielding dihydrofolate (DHF) as a by-product. This enzymatic reaction provides an intracellular de novo source of dTMP, an essential precursor for DNA biosynthesis.
  Evidence for the pathway: by sequence model

Pathway: dTTP biosynthesis (pyrimidine metabolism) in Xanthomonas oryzae pv. oryzae (strain KACC10331 / KXO85).
